Organism: Shewanella baltica (strain OS223)

Sub-pathway: 3-deoxy-D-manno-octulosonate from D-ribulose 5-phosphate
Step 2 of 3: 2-dehydro-3-deoxyphosphooctonate aldolase, gene kdsA (Sbal223_3540), UniProt B8E809, EC 2.5.1.55
  D-arabinose 5-phosphate + phosphoenolpyruvate + H2O = 3-deoxy-alpha-D-manno-2-octulosonate-8-phosphate + phosphate [RHEA:14053]
  Location: Cytoplasm
  Evidence for the pathway: by sequence model

Pathway: 3-deoxy-D-manno-octulosonate biosynthesis (carbohydrate biosynthesis) in Shewanella baltica (strain OS223).
